Target: RPA1+RPA2+RPA3
Organism: Homo sapiens
Identifier: complex of P15927_P27694_P35244

Regulation collected from pathway and interaction resources:
1. Signalling regulators without a cited paper, each activates RPA1+RPA2+RPA3: RFC1+RFC2+RFC3+RFC4+RFC5 [KEGG-MEDICUS]
2. Binding partners, no direction known: NEIL1 [SPIKE; PMID 20338831]

Intercellular roles and location: intracellular